A KEGG ortholog group

[Functional classification]
- KEGG Orthology (KO) > Not Included in Pathway or Brite > Unclassified: metabolism > Enzymes with EC numbers
- Enzymes > 3. Hydrolases > 3.2  Glycosylases > 3.2.1  Glycosidases, i.e. enzymes that hydrolyse O- and S-glycosyl compounds > 3.2.1.172  this ortholog

The ortholog described above: unsaturated rhamnogalacturonyl hydrolase
KEGG ortholog K15532
Symbol: yteR, yesR
EC: 3.2.1.172

[Genes in model organisms]
- Bacillus subtilis subsp. subtilis 168: yesR, yteR

[Cross-references]
- COG: COG4225
- CAZy: GH105

[References]
- Itoh T et al. A novel glycoside hydrolase family 105: the structure of family 105 unsaturated rhamnogalacturonyl hydrolase complexed with a disaccharide in comparison with family 88 enzyme complexed with the disaccharide. J Mol Biol 360:573-85 (2006) doi:10.1016/j.jmb.2006.04.047
